MNXR135099: D-Amino-acid:(acceptor) oxidoreductase (deaminating)

Reaction: AH2 (MNXM1102421) + NH4(+) (MNXM729302) + 2-Oxo acid (MNXM730326) = A (MNXM35) + alpha-Amino acid (MNXM735847) + H2O (WATER)
Not balanced or not checked.
EC numbers: 1.4.99.1 (Transferred entry: 1.4.99.6)

The same reaction in each source database:
- ModelSEED rxn05980 (D-Amino-acid:(acceptor) oxidoreductase (deaminating); R01342): H2O + alpha-Amino acid + A = NH3 + AH2 + 2-Oxo acid
